Possible Homo sapiens genes, matched automatically to the figure's text: PGLS, PGD, RPIA, XYLB, SORD, PC, ACLY, CS, OGDH, DLD, SDHB, SDHC, MDH2, GALM, GPI

Caption: Reconstructed carbohydrate metabolic pathways of R. frigidialcoholis based on the KEGG gene annotations and their relative differential gene expression profiles of each triplicate culture. The genes with a significant (p < 0.05) differential expression of ≥ 1.5 log2FC are indicated with an arrow (pathway) and a star (heatmap) in blue (overexpressed at 0 °C), red (overexpression at 23 °C), or purple (different homolog overexpressed at both 0 and 23 °C). The numbers in the pathways correspond to the numbers in the heatmaps. For the heatmaps, blue indicates an overexpression of the gene at 0 °C, red indicates and overexpression of the gene at 23 °C, and white indicates genes that are not differentially expressed between the two temperatures. A list of the abbreviations is included in the Supplementary material (Supplementary Table ). .
Paper: Novel Antarctic yeast adapts to cold by switching energy metabolism and increasing small RNA synthesis. D. Touchette, et al. ISME J. 2022 Jan;16(1):221-232. PMC8692454, F4
Pathway figure: Reconstruction of the Rhodotorula frigidialcoholis major carbohydrate metabolic pathways mapped with transcriptomic data
